The Sonic hedgehog (Shh) signaling pathway
Vitamin D and the skin: Physiology and pathophysiology. Daniel D. Bikle. Rev Endocr Metab Disord. ;13(1):3-19. PMC3687803, F5

The Sonic hedgehog (Shh) signaling pathway. In the absence of Shh, Ptch 1 suppresses signaling by smoothened (Smoh). Binding of Shh to Ptch 1 relieves this inhibition. Activation of Smoh leads to the activation and translocation of transcription factors of the Gli family into the nucleus, with subsequent changes in gene expression

Candidate Homo sapiens genes, from OCR of the figure and alias matching: PTCH1, SHH, GLI1, SMO
